(-)-DCA-CL (cpd32625) in ModelSEED biochemistry

formula C20H17O7, charge -1, mass 369.35; SMILES COc1cc([C@@H]2Oc3c(OC)cc(/C=C/C(=O)[O-])cc3[C@H]2C=O)ccc1O; InChIKey WJCNWNKOLJMKJE-WARYXCEBSA-M

Synonyms: (-)-dehydrodiconiferyl acid aldehyde; (-)-dehydrodiconiferyl acid aldehyde(1-); (-)-dehydrodiconiferyl acid ketone; (2E)-3-[(2R,3R)-3-formyl-2-(4-hydroxy-3-methoxyphenyl)-7-methoxy-2,3-dihydro-1-benzofuran-5-yl]prop-2-enoate

MetaCyc CPD-17078; ChEBI 131933

Formed in:
- ETR-Quinones + (-)-DCA-C <=> ETR-Quinols + (-)-DCA-CL (rxn42777)
- (-)-dehydrodiconiferyl acid aldehyde gem-diol => H2O + (-)-DCA-CL (rxn47374)
- a_quinone + (-)-DCA-C <=> (-)-DCA-CL + a quinol (rxn52844)
Consumed in:
- H2O + a_quinone + (-)-DCA-CL <=> H+ + (-)-DCA-CC + a quinol (rxn52845)